N(4)-{beta-D-Gal-(1->4)-beta-D-GlcNAc-(1->2)-[beta-D-Gal-(1->4)-beta-D-GlcNAc-(1->4)]-alpha-D-Man-(1->3)-[alpha-Neu5Ac-(2->3)-beta-D-Gal-(1->4)-beta-D-GlcNAc-(1->2)-[beta-D-Gal-(1->4)-beta-D-GlcNAc-(1->6)]-alpha-D-Man-(1->6)]-beta-D-Man-(1->4)-beta-D-GlcNAc-(1->4)-beta-D-GlcNAc}-L-asparaginyl-[protein] (cpd42706) in ModelSEED biochemistry

Formed in:
- CMP-N-acetylneuraminate + N(4)-{beta-D-Gal-(1->4)-beta-D-GlcNAc-(1->2)-[beta-D-Gal-(1->4)-beta-D-GlcNAc-(1->4)]-alpha-D-Man-(1->3)-[beta-D-Gal-(1->4)-beta-D-GlcNAc-(1->2)-[beta-D-Gal-(1->4)-beta-D-GlcNAc-(1->6)]-alpha-D-Man-(1->6)]-beta-D-Man-(1->4)-beta-D-GlcNAc-(1->4)-beta-D-GlcNAc}-L-asparaginyl-[protein] <=> CMP + H+ + N(4)-{beta-D-Gal-(1->4)-beta-D-GlcNAc-(1->2)-[beta-D-Gal-(1->4)-beta-D-GlcNAc-(1->4)]-alpha-D-Man-(1->3)-[alpha-Neu5Ac-(2->3)-beta-D-Gal-(1->4)-beta-D-GlcNAc-(1->2)-[beta-D-Gal-(1->4)-beta-D-GlcNAc-(1->6)]-alpha-D-Man-(1->6)]-beta-D-Man-(1->4)-beta-D-GlcNAc-(1->4)-beta-D-GlcNAc}-L-asparaginyl-[protein] (rxn54062)
Consumed in:
- CMP-N-acetylneuraminate + N(4)-{beta-D-Gal-(1->4)-beta-D-GlcNAc-(1->2)-[beta-D-Gal-(1->4)-beta-D-GlcNAc-(1->4)]-alpha-D-Man-(1->3)-[alpha-Neu5Ac-(2->3)-beta-D-Gal-(1->4)-beta-D-GlcNAc-(1->2)-[beta-D-Gal-(1->4)-beta-D-GlcNAc-(1->6)]-alpha-D-Man-(1->6)]-beta-D-Man-(1->4)-beta-D-GlcNAc-(1->4)-beta-D-GlcNAc}-L-asparaginyl-[protein] <=> CMP + H+ + N(4)-{alpha-Neu5Ac-(2->6)-beta-D-Gal-(1->4)-beta-D-GlcNAc-(1->2)-[beta-D-Gal-(1->4)-beta-D-GlcNAc-(1->4)]-alpha-D-Man-(1->3)-[alpha-Neu5Ac-(2->3)-beta-D-Gal-(1->4)-beta-D-GlcNAc-(1->2)-[beta-D-Gal-(1->4)-beta-D-GlcNAc-(1->6)]-alpha-D-Man-(1->6)]-beta-D-Man-(1->4)-beta-D-GlcNAc-(1->4)-beta-D-GlcNAc}-L-asparaginyl-[protein] (rxn54063)